Regulated operon: ykgAB
Species: Bacillus subtilis 168
Database: DBTBS 4.1

Genes
Genes Synonyms Direction Genome position Function COG ID
ykgA
- 1371015..1371875 COG1834E
ykgB
- 1369876..1370925 COG2706G

Operon evidence: Genome analysis
Reference: Petersohn A, et al. (1999)

Promoters

Binding factor Regulation Location Absolute position Binding seq.(cis-element) Experimental evidence
SigB Promoter ND 1371901..1371943 AATGGTTTAATGATTTTCATGATGAGGGAATAATAAATGTATT Petersohn A, et al. (1999): HB

Terminator

Terminator sequence Absolute position Position from stop codon Free energy [kcal/mol] Downstream of
AAATGGAGTGGCTCTAGTAAAAAGGAGCCACTCTTTTTATTTATCTTA
     >>>>>>>>>>        <<<<<<<<<<
1369841..1369868
8..35
-20.0
ykgB
